myrrh resin
Rattus norvegicus, Comparative Toxicogenomics Database, MeSH C587573

Interactions in context:
- myrrh resin analog inhibits the reaction [[Diethylnitrosamine co-treated with Phenobarbital] results in increased expression of AFP protein] (PMID 28414157)
- myrrh resin analog inhibits the reaction [[Diethylnitrosamine co-treated with Phenobarbital] results in increased activity of GPT protein] (PMID 28414157)
- myrrh resin analog inhibits the reaction [[Diethylnitrosamine co-treated with Phenobarbital] results in decreased expression of HMOX1 mRNA] (PMID 28414157)
- myrrh resin analog inhibits the reaction [[Diethylnitrosamine co-treated with Phenobarbital] results in increased expression of IL6 protein] (PMID 28414157)
- myrrh resin analog inhibits the reaction [[Diethylnitrosamine co-treated with Phenobarbital] results in decreased expression of NFE2L2 mRNA] (PMID 28414157)
- myrrh resin analog inhibits the reaction [[Diethylnitrosamine co-treated with Phenobarbital] results in decreased expression of NFE2L2 protein] (PMID 28414157)
- myrrh resin analog inhibits the reaction [[Diethylnitrosamine co-treated with Phenobarbital] results in increased expression of TGFB1 protein] (PMID 28414157)
- myrrh resin analog inhibits the reaction [[Diethylnitrosamine co-treated with Phenobarbital] results in increased expression of VEGFA protein] (PMID 28414157)

Effects on cell and tissue processes:
- myrrh resin analog inhibits the reaction [[Diethylnitrosamine co-treated with Phenobarbital] results in increased alkaline phosphatase activity], in Serum (PMID 28414157)
- myrrh resin analog inhibits the reaction [[Diethylnitrosamine co-treated with Phenobarbital] results in increased cell population proliferation], in Liver (PMID 28414157)
- myrrh resin analog inhibits the reaction [[Diethylnitrosamine co-treated with Phenobarbital] results in decreased glutathione biosynthetic process], in Serum (PMID 28414157)
- myrrh resin analog inhibits the reaction [[Diethylnitrosamine co-treated with Phenobarbital] results in decreased glutathione peroxidase activity], in Serum (PMID 28414157)
- myrrh resin analog inhibits the reaction [[Diethylnitrosamine co-treated with Phenobarbital] results in decreased glutathione transferase activity], in Serum (PMID 28414157)
- myrrh resin analog inhibits the reaction [[Diethylnitrosamine co-treated with Phenobarbital] results in increased L-aspartate:2-oxoglutarate aminotransferase activity], in Serum (PMID 28414157)
- myrrh resin analog inhibits the reaction [[Diethylnitrosamine co-treated with Phenobarbital] results in increased lipid catabolic process], in Serum (PMID 28414157)
- myrrh resin analog inhibits the reaction [[Diethylnitrosamine co-treated with Phenobarbital] results in increased nitric oxide biosynthetic process], in Serum (PMID 28414157)
- myrrh resin analog inhibits the reaction [[Diethylnitrosamine co-treated with Phenobarbital] results in decreased superoxide dismutase activity], in Serum (PMID 28414157)
